Pathway figure: Cellular signaling networks associated with CDH17 in tumor biology
Paper: Cadherin 17 and digestive cancers: from diagnostic to therapeutic opportunities. Benjamin Fernandez, et al. J Exp Clin Cancer Res. 2026;45(NA). PMC13169878, F4
Candidate Homo sapiens genes, from OCR of the figure and alias matching: LGR5, BAX, CDH17, DSC1, CTNNB1, APC, JUN, MYC, RB1, CCND1, MMP2, MMP9, VEGFC

Caption: Cellular signaling networks associated with CDH17 in tumor biology. Illustration of the main signaling pathways regulated or influenced by CDH17 in a tumor context. CDH17 interacts with membrane-associated partners such as p120-catenin and α or β-catenin, modulating intracellular complexes involved in Wnt/β-catenin signaling, MAPK cascade, and PI3K/AKT pathway. CDH17 promotes nuclear translocation of β-catenin, leading to the transcriptional activation of genes involved in cell survival, migration, EMT, invasion, and proliferation (MYC, CCND1). CDH17 also affects the regulation of autophagy and apoptosis processes, leading to increased cell survival. CDH17 also contributes to stemness and treatment resistance, notably through the promotion of the expression of the stem cell marker LGR5 (in CRC) and its interaction with the YAP signaling pathway (LUAD). Additional interactions with membrane proteins (α2β1 integrin, DSC1) and signaling mediators (NFκB, galectin-3) contribute to the complexity of CDH17-associated oncogenic mechanisms. EMT: Epithelial mesenchymal transition. Figure created with BioRender.com
